13,17,21-trimethyldocosa-12,16,20-trien-11-one
Bos taurus, Comparative Toxicogenomics Database, MeSH C509503

Interactions in context:
- 13,17,21-trimethyldocosa-12,16,20-trien-11-one binds to and results in decreased activity of RPE65 protein (PMID 16411761)
